Organism: Homo sapiens
Modification: phosphorylation

Substrates and sites (the sources may list a subunit or partner of the modifying enzyme):
AMOT: Thr536 [PhosphoSite]; Ser538 [PhosphoSite]; Thr750 [PhosphoSite, Sparser; PMID 27321186]
ANXA1: Ser27 [HPRD, KEA, PhosphoSite, phosphoELM; PMID 2457390]
BAD: Ser75 [HPRD, PhosphoSite, SIGNOR, phosphoELM; PMID 21419810]; Ser99 [HPRD, PhosphoSite, SIGNOR, phosphoELM; PMID 21419810]; Ser118 [HPRD, PhosphoSite, SIGNOR, phosphoELM; PMID 21419810]
CDK7: Thr170 [PhosphoSite, Sparser; PMID 31784510]
CTTN: Ser261 [PhosphoSite]
DOC2B: Ser34 [PhosphoSite]
ECT2: Thr359 [HPRD, PhosphoSite, SIGNOR, phosphoELM; PMID 21189248]
ELF3: Ser68 [PhosphoSite]
EP300: Ser89 [PhosphoSite]
EZH2: Thr345 [PhosphoSite]; Thr487 [PhosphoSite]; Ser690 [PhosphoSite]
EZR: Thr567 [HPRD, PhosphoSite, SIGNOR, phosphoELM; PMID 18270268]
FBXW7: Ser10 [HPRD, PhosphoSite]; Ser18 [PhosphoSite, SIGNOR; PMID 28850619]
GLI1: Ser243 [PhosphoSite]; Thr304 [PhosphoSite]
KLF10: Ser384 [PhosphoSite]; Thr445 [PhosphoSite]
LLGL1: Ser659 [SIGNOR; PMID 12725730]; Ser663 [PhosphoSite]
LLGL2: Ser653 [PhosphoSite, SIGNOR; PMID 12725730]
MAPT: Ser258 [PhosphoSite]; Ser293 [PhosphoSite]; Ser324 [PhosphoSite, SIGNOR; PMID 10090741]; Ser352 [PhosphoSite]; Ser593 [HPRD, PhosphoSite, phosphoELM]; Ser628 [HPRD, PhosphoSite]; Ser659 [HPRD, PhosphoSite]; Ser687 [HPRD, PhosphoSite, phosphoELM]
MARK2: Thr596 [HPRD, PhosphoSite, phosphoELM]
MARK3: Thr564 [PhosphoSite]
NFE2L2: Ser40 [PhosphoSite]
NOS3: Thr495 [SIGNOR; PMID 24379783]
NUMB: Ser7 [PhosphoSite]; Ser276 [PhosphoSite]; Ser295 [PhosphoSite]
PARD3: Ser827 [PhosphoSite]
PARD6A: Ser345 [PhosphoSite]
ROCK1: Thr1024 [PhosphoSite]; Ser1333 [PhosphoSite]; Thr1334 [PhosphoSite]; Thr1337 [PhosphoSite]; Ser1341 [PhosphoSite]
RPS6KB2: Ser473 [KEA, PhosphoNetworks, PhosphoSite, phosphoELM; PMID 12529391]
SP1: Ser59 [PhosphoSite]
UBTF: Ser412 [PhosphoSite]
VIM: Ser34 [PhosphoSite, SIGNOR; PMID 33525953]; Ser39 [PhosphoSite]; Ser56 [PhosphoSite]
YKT6: Ser174 [PhosphoSite]

Enzyme: PRKCI
Protein name: Protein kinase C iota type